Organism: Mus musculus

Ligands in cell-cell communication lists:
Egf (Pro-epidermal growth factor): listed by Baccin 2020, Cain 2020, CellTalkDB, ConnectomeDB2025, Ding 2016, NicheNet v1, OmniPath ligrecextra, Skelly 2018, Yuzwa 2016; inferred from the human pair; predicted; stimulation; GrowthFactor; membrane ligand; curators' verdict: not expressed; PMID 12093292, 11279155, 34025398, 23331499, 15748904
Btc (Probetacellulin): listed by Baccin 2020, Cain 2020, CellTalkDB, ConnectomeDB2025, NicheNet v1, OmniPath ligrecextra, Skelly 2018, Yuzwa 2016; predicted; GrowthFactor; secreted ligand; curators' verdict: not expressed; PMID 24440602, 21897861, 25086039, 15163624, 9662041
Nrg1 (Pro-neuregulin-1, membrane-bound isoform): listed by Baccin 2020, Cain 2020, CellTalkDB, ConnectomeDB2025, Ding 2016, NicheNet v1, Skelly 2018, Yuzwa 2016; inferred from the human pair; secreted ligand; curators' verdict: not expressed; PMID 22427524, 1350381, 7514177
Tgfa (Protransforming growth factor alpha): listed by Baccin 2020, Cain 2020, CellTalkDB, ConnectomeDB2025, NicheNet v1, OmniPath ligrecextra, Skelly 2018, Yuzwa 2016; inferred from the human pair; predicted; stimulation; GrowthFactor; secreted ligand; curators' verdict: not expressed; PMID 11914075, 25086039, 10918572, 16843263
Efnb1 (Ephrin-B1): listed by Baccin 2020, Cain 2020, ConnectomeDB2025, LIANA mouse consensus, NicheNet v1, OmniPath ligrecextra, Skelly 2018; inferred from the human pair; predicted; membrane ligand; curators' verdict: not expressed; PMID 22279592, 33961781
Hbegf (Proheparin-binding EGF-like growth factor): listed by Baccin 2020, Cain 2020, CellTalkDB, ConnectomeDB2025, NicheNet v1, OmniPath ligrecextra, Skelly 2018; inferred from the human pair; predicted; GrowthFactor; secreted ligand; curators' verdict: not expressed; PMID 16508205, 12958167, 12621152
Sema4d (Semaphorin-4D): listed by Baccin 2020, Cain 2020, CellTalkDB, LIANA mouse consensus, NicheNet v1, OmniPath ligrecextra, Skelly 2018; predicted; membrane ligand; curators' verdict: not expressed; PMID 15210733
L1cam (Neural cell adhesion molecule L1): listed by Baccin 2020, Cain 2020, CellTalkDB, ConnectomeDB2025, LIANA mouse consensus, Skelly 2018; inferred from the human pair; membrane ligand; curators' verdict: not expressed; PMID 22815787
Ereg (Proepiregulin): listed by Cain 2020, NicheNet v1, OmniPath ligrecextra, Skelly 2018; predicted; PMID 32196115
Hsp90b1 (Endoplasmin): listed by Cain 2020, LIANA mouse consensus, NicheNet v1, OmniPath ligrecextra; predicted; PMID 32196115, 8617772
Nrg4 (Pro-neuregulin-4, membrane-bound isoform): listed by Cain 2020, NicheNet v1, OmniPath ligrecextra, Skelly 2018; predicted; PMID 32196115
Nrg2 (Pro-neuregulin-2, membrane-bound isoform): listed by Cain 2020, NicheNet v1, Skelly 2018; predicted
Areg (Amphiregulin): listed by CellTalkDB, NicheNet v1; predicted; PMID 8702723, 25086039
H2-D1 (H-2 class I histocompatibility antigen, D-B alpha chain): listed by Baccin 2020, OmniPath ligrecextra; membrane ligand; curators' verdict: not expressed; PMID 10593938
Hsp90aa1 (Heat shock protein HSP 90-alpha): listed by LIANA mouse consensus, OmniPath ligrecextra; PMID 24658140, 16144943, 20558745, 11071886, 24189400, 25036637, 17239458, 18655187, 12006493, 20159553, 22939624, 23995768, 21503962, 26804907, 22315411, 32196115, 15632176
Nrg3 (Pro-neuregulin-3, membrane-bound isoform): listed by ConnectomeDB2025, OmniPath ligrecextra; inferred from the human pair; PMID 9772300
S100a4 (Protein S100-A4): listed by CellTalkDB, LIANA mouse consensus; PMID 30083275
A0A140LIG9: listed by OmniPath ligrecextra; stimulation; PMID 9275162, 7514177, 1350381, 23331499, 14737100, 19293191
A7VMS6: listed by OmniPath ligrecextra; PMID 10593938
Adam10 (Disintegrin and metalloproteinase domain-containing protein 10): listed by CellTalkDB; PMID 16627989
Anxa1 (Annexin A1): listed by NicheNet v1; predicted
Apob (Apolipoprotein B-100): listed by NicheNet v1; predicted
B7ZCD3: listed by OmniPath ligrecextra; PMID 22815787
Bdnf (Neurotrophic factor BDNF precursor form): listed by LIANA mouse consensus
Cdh1 (Cadherin-1): listed by NicheNet v1; predicted
Ctnnb1 (Catenin beta-1): listed by Ding 2016
D3YZR2: listed by OmniPath ligrecextra; PMID 32196115
Efna3 (Ephrin-A3): listed by CellTalkDB; PMID 9330863
Etv5 (ETS translocation variant 5): listed by LIANA mouse consensus
Gdf15 (Growth/differentiation factor 15): listed by NicheNet v1; predicted
H2-K1 (H-2 class I histocompatibility antigen, K-B alpha chain): listed by LIANA mouse consensus
H2-Q10 (H-2 class I histocompatibility antigen, Q10 alpha chain): listed by OmniPath ligrecextra; PMID 10593938
H2-Q7 (H-2 class I histocompatibility antigen, Q7 alpha chain): listed by OmniPath ligrecextra; PMID 10593938
Hrg (Histidine-rich glycoprotein): listed by CellTalkDB; PMID 14749494
Il6 (Interleukin-6): listed by NicheNet v1; predicted
Ngf (Beta-nerve growth factor): listed by LIANA mouse consensus
Pla2g2a (Phospholipase A2, membrane associated): listed by ConnectomeDB2025; inferred from the human pair; PMID 28440478
Prl (Prolactin): listed by LIANA mouse consensus
Psap (Prosaposin): listed by NicheNet v1; predicted
Ptdss1 (Phosphatidylserine synthase 1): listed by NicheNet v1; predicted
Ptgs2 (Prostaglandin G/H synthase 2): listed by NicheNet v1; predicted
Ptprc (Receptor-type tyrosine-protein phosphatase C): listed by NicheNet v1; predicted
Ptprf (Receptor-type tyrosine-protein phosphatase F): listed by NicheNet v1; predicted
Rps27a (Ubiquitin-ribosomal protein eS31 fusion protein): listed by OmniPath ligrecextra
Tgfb1 (Transforming growth factor beta-1 proprotein): listed by NicheNet v1; predicted
Uba52 (Ubiquitin-ribosomal protein eL40 fusion protein): listed by OmniPath ligrecextra; PMID 19218427, 19933325
Ubb (Polyubiquitin-B): listed by OmniPath ligrecextra; PMID 12239347
Ubc (Polyubiquitin-C): listed by OmniPath ligrecextra
Ubg: listed by Cain 2020

Receptor: Erbb2
Protein name: Receptor tyrosine-protein kinase erbB-2